DDX55 (Homo sapiens): relations recorded in Comparative Toxicogenomics Database

DDX55 is affected by 17beta-estradiol [PMID 31614463]; 2-methylcholine [PMID 21179406]; 4-phenylbutyric acid [PMID 14583596]; FR900359 [PMID 37730182]; N(alpha)-methyl-L-tryptophan [PMID 31054353]; Resveratrol [PMID 23557933]; acrolein [PMID 32699268]; aflatoxin B1 [PMID 22100608]; alpha-pinene [PMID 32699268]; atrazine [PMID 22378314]; caffeine [PMID 35688186]; carbamazepine [PMID 25979313]; cyclosporin A [PMID 25562108]; diuron [PMID 35967413]; ozone [PMID 32699268]; ribonucleotide; temozolomide [PMID 31758290]; urethane [PMID 28818685]; valproic acid [PMID 25979313]; volatile organic compound [PMID 32699268].